Transcription factor: TBX5 (T-box transcription factor 5)
Species: Homo sapiens
Database: TRRUST v2
Content: regulatory links found by sentence-based text mining and checked by hand

Activated targets (3):
- CDKN2A (cyclin dependent kinase inhibitor 2A): PMID 20802524
- NPPA (natriuretic peptide A): PMID 14573514, 18451335
- GJA5 (gap junction protein alpha 5): PMID 18451335

Targets, direction not stated (2):
- ITGA9 (integrin subunit alpha 9): PMID 23139255
- MYH6 (myosin heavy chain 6): PMID 15735645
